Nfkbiz mouse PMID:26019294
Organism: Mus musculus
Type: Gene Ontology causal activity model

Activities:
1. activity of Nfkbiz [PMID 26019294]
   occurs in: CD4-positive helper T cell [PMID 26019294]
   part of: homeostasis of number of cells within a tissue [PMID 26019294]

2. activity of Nfkbiz [PMID 26019294]
   occurs in: CD4-positive helper T cell [PMID 26019294]
   part of: cellular response to transforming growth factor beta stimulus [PMID 26019294]

3. activity of Nfkbiz [PMID 26019294]
   occurs in: T cell [PMID 26019294]
   part of: regulation of immune response [PMID 26019294]

4. activity of Nfkbiz [PMID 26019294]
   part of: type II interferon production [PMID 26019294]

5. activity of Nfkbiz [PMID 26019294]
   part of: T cell differentiation [PMID 26019294]

Gene products: Nfkbiz